Reaction: (S)-malate + a menaquinone = oxaloacetate + a menaquinol
Not balanced or not checked.
Compounds:
- (S)-malate (MNXM1107192; chebi:15589), C4H4O5, charge -2, SMILES O=C([O-])C[C@H](O)C(=O)[O-]
- a menaquinone (MNXM732747; metacycM:Menaquinones), C16H15O2*, charge 0, SMILES [*]C/C(C)=C/CC1=C(C)C(=O)C2=CC=CC=C2C1=O
- oxaloacetate (MNXM46; chebi:16452), C4H2O5, charge -2, SMILES O=C([O-])CC(=O)C(=O)[O-]
- a menaquinol (MNXM736185; metacycM:Menaquinols), C16H17O2*, charge 0, SMILES [*]C/C(C)=C/CC1=C(C)C(O)=C2C=CC=CC2=C1O

The same reaction in each source database:
- MetaCyc: a menaquinone + (S)-malate => a menaquinol + oxaloacetate
- MetaCyc: (S)-malate + a menaquinone => oxaloacetate + a menaquinol
- ModelSEED: L-Malate + Menaquinones = Oxaloacetate + Menaquinols

Names: malate:menaquinone oxidoreductase; RXNI-3.c; RXNI-3.e; malate dehydrogenase (quinone)
EC numbers: 1.1.5.4 (malate dehydrogenase (quinone))
Source identifiers: MetaCyc RXN2O6K-3, MetaCyc RXNI-3, ModelSEED rxn27006, ModelSEED rxn27007
MetaNetX MNXR144157
